The Rho-Rock-Myosin Signaling Axis Determines Cell-Cell Integrity of Self-Renewing Pluripotent Stem Cells
The Rho-Rock-Myosin Signaling Axis Determines Cell-Cell Integrity of Self-Renewing Pluripotent Stem Cells. Nicole Harb, et al. PLoS One. 2008;3(8):e3001. PMC2500174, Figure 7

Chemicals and siRNAs used in the study are highlighted in red and asterisks, respectively. Dotted lines indicate potential mechanistic interactions within or between the cell-integrity and self-renewal pathways, although further investigations are required to address these possibilities. Arrows denote activation and bars indicate inhibition.

Text mining of the figure suggests these Homo sapiens genes: PPP1R12A, C3, RHOD, ROCK2, ROCK1
